GMPS: innate immunity interactions
Curated in InnateDB. Organism: Homo sapiens.

EGR1 interacts with GMPS (physical association; GMPS dna). chromatin immunoprecipitation assay, prostate cancer cell line, PMID 19032775
Ubiquitination reaction involving GMPS and UBB (ubiquitination reaction). ubiquitinase assay, T cell, T-lymphocyte cell line, PMID 24816145